Fidrisertib succinate (USAN)
KEGG drug D12712

[Properties]
- Formula: (C31H42N6O4)2. (C4H6O4)3
- Exact mass: 1478.7333
- Mol weight: 1479.67

[Efficacy]
- ALK2 protein activity inhibitor

[Comment]
- Treatment of fibrodysplasia ossificans progressiva
- Chemical structure group: DG03275

[Cross-references]
- CAS: 2505077-09-6
- PubChem: 497621125
